One subsystem of OptFlux repository model iJW145, a genome-scale metabolic model of Mycoplasmoides pneumoniae M129: 21 reactions and 19 genes.
The model file names no subsystems; reactions are grouped by the subsystem or pathway that their identifiers have in BiGG, VMH, KEGG or MetaCyc, so a group may be only a fragment of its pathway.

1. AMP:pyrophosphate phosphoribosyltransferase
   Pyrophosphate + AMP <-> Adenine + 5-Phospho-alpha-D-ribose 1-diphosphate  (cytosol)
   Genes: MPN395

2. GMP:pyrophosphate phosphoribosyltransferase
   Pyrophosphate + GMP <-> Guanine + 5-Phospho-alpha-D-ribose 1-diphosphate  (cytosol)
   Genes: MPN672

3. Deoxyguanosine:orthophosphate ribosyltransferase
   Orthophosphate + Deoxyguanosine <-> 2-Deoxy-D-ribose 1-phosphate + Guanine  (cytosol)
   Genes: MPN062

4. Guanosine:orthophosphate ribosyltransferase
   Orthophosphate + 2 H+ + Guanosine <-> D-Ribose 1-phosphate + Guanine  (cytosol)
   Genes: MPN062

5. Adenosine:orthophosphate ribosyltransferase
   Orthophosphate + 2 H+ + Adenosine <-> Adenine + D-Ribose 1-phosphate  (cytosol)
   Genes: MPN062

6. Deoxyadenosine:orthophosphate ribosyltransferase
   Orthophosphate + Deoxyadenosine <-> 2-Deoxy-D-ribose 1-phosphate + Adenine  (cytosol)
   Genes: MPN062

7. ATP:deoxyadenosine 5'-phosphotransferase
   ATP + Deoxyadenosine <-> dAMP + H+ + ADP  (cytosol)
   Genes: MPN386

8. ATP:dAMP phosphotransferase
   dAMP + ATP <-> dADP + ADP  (cytosol)
   Genes: MPN185

9. dATP:pyruvate O2-phosphotransferase (R)
   H+ + dADP + Phosphoenolpyruvate -> dATP + Pyruvate  (cytosol)
   Genes: MPN303

10. ATP:deoxyguanosine 5'-phosphotransferase
   ATP + Deoxyguanosine <-> H+ + dGMP + ADP  (cytosol)
   Genes: MPN386

11. ATP:dGMP phosphotransferase
   ATP + dGMP <-> ADP + dGDP  (cytosol)
   Genes: MPN246

12. dGTP:pyruvate O2-phosphotransferase (R)
   H+ + Phosphoenolpyruvate + dGDP -> Pyruvate + dGTP  (cytosol)
   Genes: MPN303

13. ATP:carbamate phosphotransferase
   ATP + CO2 + NH3 <-> Carbamoyl phosphate + H+ + ADP  (cytosol)
   Genes: MPN307

14. ATP synthase (four protons for one ATP)
   Orthophosphate [cytosol] + 4 H+ [extra_organism] + ADP [cytosol] <-> ATP [cytosol] + 3 H+ [cytosol] + H2O [cytosol]
   Genes: MPN597 and MPN598 and MPN599 and MPN600 and MPN601 and MPN602 and MPN603 and MPN604

15. adenylate kinase
   AMP + ATP <-> 2 ADP  (cytosol)
   Genes: MPN185

16. ATP:GMP phosphotransferase
   GMP + ATP <-> ADP + GDP  (cytosol)
   Genes: MPN246

17. GTP:pyruvate O2-phosphotransferase (R)
   H+ + Phosphoenolpyruvate + GDP -> Pyruvate + GTP  (cytosol)
   Genes: MPN303

18. RNDR1
   Reduced thioredoxin + ADP -> Oxidized thioredoxin + dADP + H2O  (cytosol)
   Genes: MPN322 and MPN323 and MPN324

19. RNDR2
   Reduced thioredoxin + GDP -> Oxidized thioredoxin + dGDP + H2O  (cytosol)
   Genes: MPN322 and MPN323 and MPN324

20. Guanosine 5'-monophosphate phosphohydrolase
   GMP + H2O -> Orthophosphate + Guanosine  (cytosol)

21. Adenosine 5'-monophosphate phosphohydrolase
   AMP + H2O -> Orthophosphate + Adenosine  (cytosol)

Genes: MPN395, MPN246, MPN062, MPN672, MPN386, MPN307, MPN597, MPN598, MPN599, MPN600, MPN601, MPN602, MPN603, MPN604, MPN185, MPN303, MPN322, MPN323, MPN324

Subsystem: Purine metabolism